Type: protein
Organism: Homo sapiens

Targets:
[this protein] up-regulates the quantity of beta-alanine zwitterion (small molecule) by chemical modification. PMID 22718265
[this protein] down-regulates the quantity of L-aspartate(1-) (small molecule) by chemical modification. PMID 22718265

Regulator: CSAD
Identifier: Q9Y600
Protein name: Cysteine sulfinic acid decarboxylase